MNXR181510: alcohol dehydrogenase [NAD(P)+]

Reaction: (4S)-(+)-ipsdienol + NADP(+) = (S)-(-)-citronellal + NADPH
Not balanced or not checked.
Compounds:
- (4S)-(+)-ipsdienol (MNXM30303; metacycM:CPD-8834), C10H16O, charge 0, SMILES C=CC(=C)C[C@H](O)C=C(C)C
- NADP(+) (MNXM5; chebi:58349), C21H25N7O17P3, charge -3, SMILES NC(=O)C1=CC=C[N+]([C@@H]2O[C@H](COP(=O)([O-])OP(=O)([O-])OC[C@H]3O[C@@H](N4C=NC5=C4N=CN=C5N)[C@H](OP(=O)([O-])[O-])[C@@H]3O)[C@@H](O)[C@H]2O)=C1
- (S)-(-)-citronellal (MNXM6560; chebi:368), C10H18O, charge 0, SMILES CC(C)=CCC[C@H](C)CC=O
- NADPH (MNXM738702; chebi:57783), C21H26N7O17P3, charge -4, SMILES NC(=O)C1=CN([C@@H]2O[C@H](COP(=O)([O-])OP(=O)([O-])OC[C@H]3O[C@@H](N4C=NC5=C4N=CN=C5N)[C@H](OP(=O)([O-])[O-])[C@@H]3O)[C@@H](O)[C@H]2O)C=CC1
EC numbers: 1.1.1.71 (alcohol dehydrogenase [NAD(P)(+)])

The same reaction in each source database:
- ModelSEED rxn36184 (alcohol dehydrogenase [NAD(P)+]; ALCOHOL-DEHYDROGENASE-NADP+-RXN.c.metaexp.CPD-7986_CPD-8834_NADP_NADPH; alcohol dehydrogenase [NAD(P)]; alcohol:NAD(P)+ oxidoreductase; aldehyde reductase (NADPH/NADH); retinal reductase): NADP + 3 H+ + (-)-ipsdienol = NADPH + (S)-(-)-Citronellal
